Pathway figure: Activated signaling pathways: (a) the Wnt signaling pathway is activated in the presence of Wnt
Paper: Exploring the Key Signaling Pathways and ncRNAs in Colorectal Cancer. Yun Ju Lee, et al. Int J Mol Sci. 2024 Apr;25(8). PMC11050203, F1
Text mining of the figure suggests these Homo sapiens genes: MTOR, LRP5, APC, CTNNB1, MDM2

Caption: Schematic diagram of activated signaling pathways: (a) the Wnt signaling pathway is activated in the presence of Wnt. When Wnt binds to the Frizzled receptor, it dimerizes with LRP5/6, leading to the recruitment of the Axin/GSK3/APC/CK1 complex to the cell membrane. This results in the translocation of β-catenin from the cytoplasm to the nucleus. In the nucleus, β-catenin interacts with TCF/LEF transcription factors, thereby inducing the expression of downstream target genes. (b) The PI3K/AKT/mTOR signaling pathway is activated when a ligand binds to receptors such as RTK. Activated PI3K phosphorylates PIP2 to convert it to PIP3. Then, PIP3 activates downstream genes, such as AKT and mTOR. (c) The MAPK signaling pathway is initiated when a ligand binds to RTK, leading to the phosphorylation and activation of MAP3K. Activated MAP3K phosphorylates the downstream MAP2K, which in turn phosphorylates MAPK. This phosphorylation cascade transmits signals from the cell surface receptor to the nucleus, influencing gene expression by activating various kinases, enzymes, and transcription factors downstream. (d) The TGF-β signaling pathway is activated when TGF-β directly or indirectly binds to TGF-βR II. TGF-βR II recruits and phosphorylates TGF-βR I, which, in turn, phosphorylates R-SAMD. The phosphorylated R-SMAD then forms a trimeric complex with Co-SMAD. This complex translocates to the nucleus, where it acts as a transcription factor, influencing gene expression. (e) The p53 signaling pathway is initiated when p53 remains stabilized due to its failure to bind with MDM2, an E3 ubiquitin ligase. This stabilization of p53 leads to the induction of downstream gene expression, resulting in the activation of the pathway. Wnt signaling pathway: Wingless/Integrated signaling pathway; PI3K/AKT/mTOR signaling pathway: Phosphatidylinositol 3-kinase/protein kinase B/mammalian target of rapamycin signaling pathway; RTK: receptor tyrosine kinase; PIP2: phosphatidylinositol 4,5-bisphosphate; PIP3: phosphatidylinositol 3,4,5-trisphosphate; MAPK: Mitogen-Activated Protein Kinase; MAP3K: MAP kinase kinase kinase; MAP2K: MAP kinase kinase; TGF-β: Transforming Growth Factor-β; TGF-βR: Transforming Growth Factor-β receptor; R-SAMD: receptor-regulated SMAD; Co-SMAD: common-mediator SMAD; MDM2: mouse double minute 2 homolog
